Relations between molecules in a Homo sapiens pathway from PathBank.
Pathway Commons derived these pairs by rule from the database's reactions. Any PMIDs belong to those reactions, and may not test the pair.

ATP is used to produce adenosine 5'-monophosphate, diphosphate(4-).

Genes (0): 
Small molecules (3): ATP; adenosine 5'-monophosphate; diphosphate(4-)

Pathway: Neomycin Action Pathway